MNXR131974: ribonucleoside-diphosphate reductase

Reaction: CTP + L-1,4-dithiothreitol = (4R,5R)-1,2-dithiane-4,5-diol + dCTP + H2O
Mass and charge balanced.
Compounds:
- CTP (MNXM1103718; chebi:37563), C9H12N3O14P3, charge -4, SMILES NC1=NC(=O)N([C@@H]2O[C@H](COP(=O)([O-])OP(=O)([O-])OP(=O)([O-])[O-])[C@@H](O)[C@H]2O)C=C1
- L-1,4-dithiothreitol (MNXM735884; chebi:42106), C4H10O2S2, charge 0, SMILES O[C@@H](CS)[C@@H](O)CS
- (4R,5R)-1,2-dithiane-4,5-diol (MNXM1105777; chebi:42147), C4H8O2S2, charge 0, SMILES O[C@H]1CSSC[C@@H]1O
- dCTP (MNXM360; chebi:61481), C9H12N3O13P3, charge -4, SMILES NC1=NC(=O)N([C@H]2C[C@H](O)[C@@H](COP(=O)([O-])OP(=O)([O-])OP(=O)([O-])[O-])O2)C=C1
- H2O (WATER; mnx:WATER), H2O, charge 0, SMILES [H]O[H]
EC numbers: 1.17.4.1 (ribonucleoside-diphosphate reductase)

The same reaction in each source database:
- SABIO-RK 13357: CTP + 1,4-Dithiothreitol = H2O + dCTP + Oxidized dithiothreitol
